Cellular localization of OCRL1
The Cellular and Physiological Functions of the Lowe Syndrome Protein OCRL1. Zenobia B Mehta, et al. Traffic. 2014 May;15(5):471-487. PMC4278560, F2

Cellular localization of OCRL1. A) OCRL1 (blue hexagons) has been localized to a number of cellular compartments. It is present at the TGN and various compartments of the endocytic pathway, where it resides at late-stage clathrin-coated pits, clathrin-coated vesicles, signaling endosomes, early or sorting endosomes and on recycling endosomes. OCRL1 has also been localized to the basal body of primary cilia, and it may also localize to the cilium itself. In maturing epithelia, OCRL1 transiently localizes to adherens and tight junctions. OCRL1 is recruited to phagosomes at a late stage in their formation, and is important for closure of the phagocytic cup as well as signaling events that occur post-sealing. OCRL1 is recruited to phagosomes generated by invading pathogenic bacteria such as Yersinia or Listeria, and has also been localized on intracellular inclusions generated by certain bacteria, e.g. Legionella or Chlamydia. B) OCRL1 localizes to the midbody in cells undergoing cytokinesis. C) OCRL1 has been localized to the lamellipodia of migrating fibroblasts.

Possible Homo sapiens genes, matched automatically to the figure's text: CLTC, TG, CLTB, CLTA, OCRL
